Polypeptide chain elongation in Desulforapulum autotrophicum (strain ATCC 43914 / DSM 3382 / VKM B-1955 / HRM2) (Desulfobacterium autotrophicum)

Class: Protein biosynthesis

Member: Elongation factor P, gene efp (HRM2_18880), UniProt C0QBX7
  Location: Cytoplasm
  Function: Involved in peptide bond synthesis. Stimulates efficient translation and peptide-bond synthesis on native or reconstituted 70S ribosomes in vitro. Probably functions indirectly by altering the affinity of the ribosome for aminoacyl-tRNA, thus increasing their reactivity as acceptors for peptidyl transferase.
  Evidence for the pathway: by sequence model
